ATMIN (ATM interactor)
Signalling relations curated in SPIKE. Organism: Homo sapiens.

Upstream: ATM activates (+) ATMIN by phosphorylation. In Vitro - but a more detailed paper will come soon [McNees 2005, PMID 15933716] [Jurado 2010, PMID 20975950]
Interacts with: CHEK2 (IP) [PMID 18728389]; ATM (Y2H) [PMID 17525732, 18728389]